Glycogen biosynthesis in Shewanella amazonensis (strain ATCC BAA-1098 / SB2B)

Class: Glycan biosynthesis

Member: Glucose-1-phosphate adenylyltransferase, gene glgC (Sama_2450), UniProt A1S8E8, EC 2.7.7.27
  alpha-D-glucose 1-phosphate + ATP + H(+) = ADP-alpha-D-glucose + diphosphate [RHEA:12120]
  Evidence for the pathway: by sequence model
